Reaction: 1,1-dichloroethylene,NADPH:oxygen oxidoreductase (RH-hydroxylating or -epoxidizing)
KEGG reaction R07088

[Equation]
1,1-Dichloroethylene + NADPH + Oxygen + H+ <=> 2,2-Dichloroacetaldehyde + NADP+ + H2O

[Compounds]
* H2O (C00001, H2O)
* NADPH (C00005, C21H30N7O17P3)
* NADP+ (C00006, C21H29N7O17P3)
* Oxygen (C00007, O2)
* H+ (C00080, H)
* 1,1-Dichloroethylene (C14039, C2H2Cl2)
* 2,2-Dichloroacetaldehyde (C14858, C2H2Cl2O)

[Substrate-product pairs]
* NADPH / NADP+ (RC00001)
* 1,1-Dichloroethylene / 2,2-Dichloroacetaldehyde (RC01750)

[Pathways]
* Metabolism of xenobiotics by cytochrome P450 (map00980)

[Enzymes]
* (EC 1.14.14.-)

[Orthologs]
* cytochrome P450 family 2 subfamily E1 (CYP2E1, K07415): human CYP2E1

[Comment]
* CYP2E1, CYP2F2/3/4
